Alternate Carbon Metabolism in Escherichia coli W
Subsystem of iEC1364_W, a genome-scale metabolic model of Escherichia coli W. It holds 199 reactions and 175 genes.
The model file names no subsystems; reactions are grouped by the subsystem or pathway that their identifiers have in BiGG, VMH, KEGG or MetaCyc, so a group may be only a fragment of its pathway.

reaction | equation | compartment | EC | gene rule | PMID
A5PISO: Arabinose-5-phosphate isomerase | D-Ribulose 5-phosphate <-> D-Arabinose 5-phosphate | cytosol | 5.3.1.13 | kdsD or gutQ | -
ACM6PH: N-acetylmuramate 6-phosphate hydrolase | N-acetylmuramate 6-phosphate + H2O -> N-Acetyl-D-glucosamine 6-phosphate + D-Lactate | cytosol | 4.2.1.126 | murQ | -
AGDC: N-acetylglucosamine-6-phosphate deacetylase | N-Acetyl-D-glucosamine 6-phosphate + H2O -> Acetate + D-Glucosamine 6-phosphate | cytosol | 3.5.1.25 | nagA | -
G6PDA: Glucosamine-6-phosphate deaminase | D-Glucosamine 6-phosphate + H2O -> D-Fructose 6-phosphate + Ammonium | cytosol | 3.5.99.6 | nagB | -
F6PP: D-fructose 6-phosphate phosphatase | D-Fructose 6-phosphate + H2O -> D-Fructose + Phosphate | cytosol | - | ybiV | -
HEX7: Hexokinase (D-fructose:ATP) | ATP + D-Fructose -> ADP + D-Fructose 6-phosphate + H+ | cytosol | 2.7.1.1, 2.7.1.4 | mak | -
M1PD: Mannitol-1-phosphate 5-dehydrogenase | D-Mannitol 1-phosphate + NAD+ <-> D-Fructose 6-phosphate + H+ + NADH | cytosol | 1.1.1.17 | mtlD | -
MAN6PI: Mannose-6-phosphate isomerase | D-Mannose 6-phosphate <-> D-Fructose 6-phosphate | cytosol | 5.3.1.8 | manA | -
SBTPD: Sorbitol-6-phosphate dehydrogenase | NAD+ + D-Sorbitol 6-phosphate <-> D-Fructose 6-phosphate + H+ + NADH | cytosol | 1.1.1.140 | srlD | -
XYLI2: Xylose isomerase | D-Glucose <-> D-Fructose | cytosol | 5.3.1.5 | xylA | -
AMANAPEr: N-acetylmannosamine 6-phosphate epimerase | N-Acetyl-D-mannosamine 6-phosphate <-> N-Acetyl-D-glucosamine 6-phosphate | cytosol | 5.1.3.9 | nanE | -
ACNML: N-Acetylneuraminate lyase | N-Acetylneuraminate -> N-Acetyl-D-mannosamine + Pyruvate | cytosol | 4.1.3.3 | nanA | -
AMANK: N-acetyl-D-mannosamine kinase | N-Acetyl-D-mannosamine + ATP -> N-Acetyl-D-mannosamine 6-phosphate + ADP + H+ | cytosol | 2.7.1.60 | nanK | -
DDPGALA: 2-dehydro-3-deoxy-6-phosphogalactonate aldolase | 2-Dehydro-3-deoxy-D-galactonate 6-phosphate <-> Glyceraldehyde 3-phosphate + Pyruvate | cytosol | 4.1.2.21, 4.1.2.55 | dgoA | -
TGBPA: Tagatose-bisphosphate aldolase | D-Tagatose 1,6-biphosphate <-> Dihydroxyacetone phosphate + Glyceraldehyde 3-phosphate | cytosol | 4.1.2.40 | (kbaZ and kbaY) or (gatZ and gatY) | -
FCLPA: L-fuculose 1-phosphate aldolase | L-Fuculose 1-phosphate <-> Dihydroxyacetone phosphate + L-Lactaldehyde | cytosol | 4.1.2.17 | ygbL or fucA | -
G3PD2: Glycerol-3-phosphate dehydrogenase (NADP) | Glycerol 3-phosphate + NADP+ <-> Dihydroxyacetone phosphate + H+ + NADPH | cytosol | 1.1.1.94 | gpsA | -
RMPA: Rhamnulose-1-phosphate aldolase | L-Rhamnulose 1-phosphate <-> Dihydroxyacetone phosphate + L-Lactaldehyde | cytosol | 4.1.2.19 | rhaD | -
LCADi: Lactaldehyde dehydrogenase | H2O + L-Lactaldehyde + NAD+ -> 2 H+ + L-Lactate + NADH | cytosol | 1.2.1.22 | aldA | -
LCARS: Lacaldehyde reductase (S-propane-1,2-diol forming) | H+ + L-Lactaldehyde + NADH <-> (S)-Propane-1,2-diol + NAD+ | cytosol | 1.1.1.77 | fucO | -
MCITL2: Methylisocitrate lyase | Methylisocitrate <-> Pyruvate + Succinate | cytosol | 4.1.3.30 | prpB | -
PPCSCT: Propanoyl-CoA: succinate CoA-transferase | Propanoyl-CoA + Succinate -> Propionate (n-C3:0) + Succinyl-CoA | cytosol | 2.8.3.1 | scpC | -
ACCOAL: Acetate-CoA ligase (ADP-forming) | ATP + CoA + Propionate (n-C3:0) -> ADP + Phosphate + Propanoyl-CoA | cytosol | 6.2.1.13 | acs | -
MCITS: 2-methylcitrate synthase | H2O + Oxaloacetate + Propanoyl-CoA -> 2-Methylcitrate + CoA + H+ | cytosol | 2.3.3.5 | prpC | -
MCITD: 2-methylcitrate dehydratase | 2-Methylcitrate -> Cis-2-Methylaconitate + H2O | cytosol | 4.2.1.79 | prpD | -
MICITDr_copy1: 2-methylisocitrate dehydratase | Cis-2-Methylaconitate + H2O <-> Methylisocitrate | cytosol | 4.2.1.99 | acnB | -
MICITDr_copy2: 2-methylisocitrate dehydratase | Cis-2-Methylaconitate + H2O -> Methylisocitrate | cytosol | 4.2.1.99 | acnB | -
PTA2: Phosphate acetyltransferase | Phosphate + Propanoyl-CoA -> CoA + Propanoyl phosphate | cytosol | 2.3.1.8, 2.3.1.222 | pta | -
PPAKr: Propionate kinase | ADP + Propanoyl phosphate <-> ATP + Propionate (n-C3:0) | cytosol | 2.7.2.15 | tdcD | -
MMM: Methylmalonyl-CoA mutase | Succinyl-CoA -> (S)-Methylmalonyl-CoA | cytosol | - | scpA | -
MMCD: Methylmalonyl-CoA decarboxylase | H+ + (S)-Methylmalonyl-CoA -> CO2 + Propanoyl-CoA | cytosol | 4.1.1.9, 4.1.1.41 | scpB | -
MME: Methylmalonyl-CoA epimerase | (R)-Methylmalonyl-CoA <-> (S)-Methylmalonyl-CoA | cytosol | 5.1.99.1 | - | -
MMM2: Methylmalonyl-CoA mutase | Succinyl-CoA -> (R)-Methylmalonyl-CoA | cytosol | 5.4.99.2 | scpA | -
AAMYL: Alpha-amylase | 1,4-alpha-D-glucan -> Maltohexaose | cytosol | - | amyA | -
AMALT4: Amylomaltase (maltohexaose) | Maltose + Maltohexaose -> D-Glucose + Maltoheptaose | cytosol | 2.4.1.25 | malQ | -
GLCATr: D-glucose O-acetyltransferase | Acetyl-CoA + D-Glucose <-> 6-Acetyl-D-glucose + CoA | cytosol | 2.3.1.79 | maa | -
MLTG5: Maltodextrin glucosidase (maltoheptaose) | H2O + Maltoheptaose -> D-Glucose + Maltohexaose | cytosol | 3.2.1.20 | malZ | -
MLTG4: Maltodextrin glucosidase (maltohexaose) | H2O + Maltohexaose -> D-Glucose + Maltopentaose | cytosol | 3.2.1.20 | malZ | -
AMALT3: Amylomaltase (maltopentaose) | Maltose + Maltopentaose -> D-Glucose + Maltohexaose | cytosol | 2.4.1.25 | malQ | -
MLTP2: Maltodextrin phosphorylase (maltohexaose) | Maltohexaose + Phosphate <-> D-Glucose 1-phosphate + Maltopentaose | cytosol | 2.4.1.1 | malP | -
MLTP1: Maltodextrin phosphorylase (maltopentaose) | Maltopentaose + Phosphate <-> D-Glucose 1-phosphate + Maltotetraose | cytosol | 2.4.1.1 | malP | -
MLTP3: Maltodextrin phosphorylase (maltoheptaose) | Maltoheptaose + Phosphate <-> D-Glucose 1-phosphate + Maltohexaose | cytosol | 2.4.1.1 | malP | -
PGMT: Phosphoglucomutase | D-Glucose 1-phosphate <-> D-Glucose 6-phosphate | cytosol | 5.4.2.2, 5.4.2.8, 5.4.2.5 | yqaB or pgm | -
FRULYSDG: Fructoselysine phosphate deglycase | Fructoselysine Phosphate + H2O <-> D-Glucose 6-phosphate + L-Lysine | cytosol | - | frlB | -
TRE6PS: Alpha,alpha-trehalose-phosphate synthase (UDP-forming) | D-Glucose 6-phosphate + UDPglucose -> H+ + Alpha,alpha'-Trehalose 6-phosphate + UDP | cytosol | 2.4.1.15 | otsA | -
TRE6PH: Trehalose-6-phosphate hydrolase | H2O + Alpha,alpha'-Trehalose 6-phosphate -> D-Glucose 6-phosphate + D-Glucose | cytosol | 3.2.1.93, 3.2.1.122 | treC | -
TRE6PP: Trehalose-phosphatase | H2O + Alpha,alpha'-Trehalose 6-phosphate -> Phosphate + Trehalose | cytosol | 3.1.3.12 | otsB | -
TREH: Alpha,alpha-trehalase | H2O + Trehalose -> 2 D-Glucose | cytosol | 3.2.1.28 | treF | -
UGLT: UDPglucose--hexose-1-phosphate uridylyltransferase | Alpha-D-Galactose 1-phosphate + UDPglucose <-> D-Glucose 1-phosphate + UDPgalactose | cytosol | 2.7.7.12 | galT | -
UDPG4E: UDPglucose 4-epimerase | UDPglucose <-> UDPgalactose | cytosol | 5.1.3.2 | galE | -
AMALT2: Amylomaltase (maltotetraose) | Maltose + Maltotetraose -> D-Glucose + Maltopentaose | cytosol | 2.4.1.25 | malQ | -
MLTG3: Maltodextrin glucosidase (maltopentaose) | H2O + Maltopentaose -> D-Glucose + Maltotetraose | cytosol | 3.2.1.20, 3.2.1.74 | malZ | -
MLTG2: Maltodextrin glucosidase (maltotetraose) | H2O + Maltotetraose -> D-Glucose + Maltotriose | cytosol | - | malZ | -
AMALT1: Amylomaltase (maltotriose) | Maltose + Maltotriose -> D-Glucose + Maltotetraose | cytosol | 2.4.1.25 | malQ | -
MLTG1: Maltodextrin glucosidase (maltotriose) | H2O + Maltotriose -> D-Glucose + Maltose | cytosol | 3.2.1.20 | malZ | -
MALTATr: Maltose O-acetyltransferase | Acetyl-CoA + Maltose <-> Acetyl-maltose + CoA | cytosol | 2.3.1.79 | maa | -
AAMYLpp: Alpha-amylase (periplasm) | 1,4-alpha-D-glucan -> Maltohexaose | periplasm | - | malS | -
AB6PGH: Arbutin 6-phosphate glucohydrolase | Arbutin 6-phosphate + H2O -> D-Glucose 6-phosphate + Hydroquinone | cytosol | 3.2.1.86 | bglA | -
ADNUC: Adenosine hydrolase | Adenosine + H2O -> Adenine + D-Ribose | cytosol | 3.2.2.8, 3.2.2.7, 3.2.2.1 | rihC | -
ALTRH: Altronate hydrolase | D-Altronate -> 2-Dehydro-3-deoxy-D-gluconate + H2O | cytosol | 4.2.1.7 | uxaA | -
DDGLK: 2-dehydro-3-deoxygluconokinase | 2-Dehydro-3-deoxy-D-gluconate + ATP -> 2-Dehydro-3-deoxy-D-gluconate 6-phosphate + ADP + H+ | cytosol | 2.7.1.45, 2.7.1.178 | kdgK | -
3HCINNMH: 3-hydroxycinnamate hydroxylase | 3-hydroxycinnamic acid + H+ + NADH + O2 -> 2,3-dihydroxicinnamic acid + H2O + NAD+ | cytosol | 1.14.13.127 | mhpA | -
DHCINDO: 2,3-dihydroxycinnamate 1,2-dioxygenase | 2,3-dihydroxicinnamic acid + O2 -> H+ + 2-hydroxy-6-ketononatrienedioate | cytosol | 1.13.11.16 | mhpB | -
HKNTDH: 2-hydroxy-6-ketononotrienedioate hydrolase | H2O + 2-hydroxy-6-ketononatrienedioate -> Fumarate + H+ + 2-Oxopent-4-enoate | cytosol | 3.7.1.14 | mhpC | -
OP4ENH: 2-oxopent-4-enoate hydratase | H2O + 2-Oxopent-4-enoate -> 4-Hydroxy-2-oxopentanoate | cytosol | 4.2.1.80 | mhpD | -
HOPNTAL: 4-hydroxy-2-oxopentanoate aldolase | 4-Hydroxy-2-oxopentanoate -> Acetaldehyde + Pyruvate | cytosol | 4.1.3.39, 4.1.2.n4 | mhpE | -
ALDD2x: Aldehyde dehydrogenase (acetaldehyde, NAD) | Acetaldehyde + H2O + NAD+ -> Acetate + 2 H+ + NADH | cytosol | 1.2.1.3, 1.2.1.5 | puuC | -
ALDD2y: Aldehyde dehydrogenase (acetaldehyde, NADP) | Acetaldehyde + H2O + NADP+ -> Acetate + 2 H+ + NADPH | cytosol | 1.2.1.4, 1.2.1.-, 1.2.1.5 | aldB | -
3HPPPNH: 3-(3-hydroxy-phenyl)propionate hydroxylase | 3-(3-hydroxy-phenyl)propionate + H+ + NADH + O2 -> 3-(2,3-Dihydroxyphenyl)propanoate + H2O + NAD+ | cytosol | 1.14.13.127 | mhpA | -
HPPPNDO: 2,3-dihydroxypheylpropionate 1,2-dioxygenase | 3-(2,3-Dihydroxyphenyl)propanoate + O2 -> H+ + 2-Hydroxy-6-oxonona-2,4-diene-1,9-dioate | cytosol | 1.13.11.16 | mhpB | -
HKNDDH: 2-hydroxy-6-ketonona-2,4-dienedioic acid hydrolase | H2O + 2-Hydroxy-6-oxonona-2,4-diene-1,9-dioate -> H+ + 2-Oxopent-4-enoate + Succinate | cytosol | 3.7.1.14 | mhpC | -
ALCD19: Alcohol dehydrogenase (glycerol) | D-Glyceraldehyde + H+ + NADH <-> Glycerol + NAD+ | cytosol | 1.1.1.72, 1.1.1.21 | frmA | -
GLYCDx: Glycerol dehydrogenase | Glycerol + NAD+ -> Dihydroxyacetone + H+ + NADH | cytosol | 1.1.1.6 | gldA | -
DHAPT: Dihydroxyacetone phosphotransferase | Dihydroxyacetone + Phosphoenolpyruvate -> Dihydroxyacetone phosphate + Pyruvate | cytosol | 2.7.1.121 | dhaK and dhaL and dhaM and ptsH and ptsI | -
GLYK: Glycerol kinase | ATP + Glycerol -> ADP + Glycerol 3-phosphate + H+ | cytosol | 2.7.1.30 | glpK | -
G3PT: Glycerol-3-phosphatase | Glycerol 3-phosphate + H2O -> Glycerol + Phosphate | cytosol | 3.1.3.2, 3.1.3.21 | ybiV | -
ALDD19xr_copy1: Aldehyde dehydrogenase (phenylacetaldehyde, NAD) | H2O + NAD+ + Phenylacetaldehyde <-> 2 H+ + NADH + Phenylacetic acid | cytosol | 1.2.1.5, 1.2.1.39 | feaB | -
PACCOAL: Phenylacetate-CoA ligase | ATP + CoA + Phenylacetic acid -> AMP + Phenylacetyl-CoA + Diphosphate | cytosol | 6.2.1.30 | paaF | -
PACCOAE: Ring 1,2-phenylacetyl-CoA epoxidase (NADPH) | H+ + NADPH + O2 + Phenylacetyl-CoA -> H2O + NADP+ + Ring 1,2-epoxyphenylacetyl-CoA | cytosol | - | paaG and paaH and paaI and paaJ and paaK | -
REPHACCOAI: Ring 1,2-epoxyphenylacetyl-CoA isomerase (oxepin-CoA forming) | Ring 1,2-epoxyphenylacetyl-CoA <-> 2-oxepin-2(3H)-ylideneacetyl-CoA | cytosol | - | paaB | -
OXCOAHDH: Oxepin-CoA hydrolase/ 3-oxo-5,6-dehydrosuberyl-CoA semialdehyde dehydrogenase (NADP+) | 2-oxepin-2(3H)-ylideneacetyl-CoA + 2 H2O + NADP+ -> 3-oxo-5,6-dehydrosuberyl-CoA + 2 H+ + NADPH | cytosol | - | paaN | -
OXDHCOAT: 3-oxo-5,6-dehydrosuberyl-CoA thiolase | 3-oxo-5,6-dehydrosuberyl-CoA + CoA -> 2,3-dehydroadipyl-CoA + Acetyl-CoA | cytosol | 2.3.1.223 | paaB and paaE | -
DHACOAH: 2,3-dehydroadipyl-CoA hydratase | 2,3-dehydroadipyl-CoA + H2O <-> (3S)-3-Hydroxyadipyl-CoA | cytosol | 4.2.1.17 | paaA | -
HADPCOADH3: 3-hydroxyadipyl-CoA dehydrogenase (NAD+) | (3S)-3-Hydroxyadipyl-CoA + NAD+ <-> H+ + NADH + 3-Oxoadipyl-CoA | cytosol | 1.1.1.35, 1.1.1.157 | paaC | -
ALDD3y: Aldehyde dehydrogenase (propanal, NADP) | H2O + NADP+ + Propanal -> 2 H+ + NADPH + Propionate (n-C3:0) | cytosol | - | aldB | -
ALDD4: Aldehyde dehydrogenase (butanal, NAD) | Butanal + H2O + NAD+ -> Butyrate (n-C4:0) + 2 H+ + NADH | cytosol | - | - | -
ALLPI: Allose 6-phosphate isomerase | D-Allose 6-phosphate <-> Allulose 6-phosphate | cytosol | 5.3.1.6 | rpiB | -
ALLTAMH: Allantoate amidohydrolase | Allantoate + 2 H2O + 2 H+ -> CO2 + 2 Ammonium + (-)-Ureidoglycolate | cytosol | 3.5.3.9 | allC | -
URDGLYCD: Ureidoglycolate dehydrogenase | NAD+ + (-)-Ureidoglycolate -> H+ + NADH + Oxalureate | cytosol | 1.1.1.154, 1.1.1.350 | allD | -
ARAI: L-arabinose isomerase | L-Arabinose <-> L-Ribulose | cytosol | 5.3.1.4, 5.3.1.5 | araA | -
RBK_L1: L-ribulokinase (L-ribulose) | ATP + L-Ribulose -> ADP + H+ + L-Ribulose 5-phosphate | cytosol | 2.7.1.16 | araB | -
RBP4E: L-ribulose-phosphate 4-epimerase | L-Ribulose 5-phosphate <-> D-Xylulose 5-phosphate | cytosol | 5.1.3.4 | ulaF or sgbE or araD | -
ASCBPL: L-ascorbate 6-phosphate lactonase | L-ascorbate-6-phosphate + H2O -> 3-keto-L-gulonate-6-phosphate + H+ | cytosol | 3.1.1.- | ulaG | -
KG6PDC: 3-keto-L-gulonate 6-phosphate decarboxylase | 3-keto-L-gulonate-6-phosphate + H+ -> CO2 + L-Xylulose 5-phosphate | cytosol | 4.1.1.85 | ulaD or sgbH | -
X5PL3E: L-xylulose 5-phosphate 3-epimerase | L-Xylulose 5-phosphate -> L-Ribulose 5-phosphate | cytosol | 5.-.-.-, 5.1.3.22 | ulaE | -
CINNDO: Cinnamate dioxygenase | Trans-Cinnamate + H+ + NADH + O2 -> Cis-3-(3-carboxyethenyl)-3,5-cyclohexadiene-1,2-diol + NAD+ | cytosol | 1.14.12.19 | hcaE and hcaF and hcaC and hcaD | -
DHCIND: 2,3-dihydroxycinnamate dehydrogenase | Cis-3-(3-carboxyethenyl)-3,5-cyclohexadiene-1,2-diol + NAD+ -> 2,3-dihydroxicinnamic acid + H+ + NADH | cytosol | 1.3.1.87 | hcaB | -
CYTDH: Cytidine hydrolase | Cytidine + H2O -> Cytosine + D-Ribose | cytosol | 3.2.2.3, 3.2.2.8 | rihB or rihA or rihC | -
DAPAL: 2,3-diaminopropionate amonnia lyase | 2,3-diaminopropionate + H2O -> 2 Ammonium + Pyruvate | cytosol | 4.3.1.15 | ygeX | -
DC6PH: Diacetylchitobiose-6-phosphate hydrolase | Diacetylchitobiose-6-phosphate + H2O -> N-Acetyl-D-glucosamine 6-phosphate + N-Acetyl-D-glucosamine | cytosol | - | chbF | -
DHPTDNR: Dihydropteridine reductase | 6,7-Dihydropteridine + 3 H+ + NADPH -> NADP+ + 5,6,7,8-tetrahydropteridine | cytosol | 1.5.1.34 | nfsB | - Closed in the default model.
DHPTDNRN: Dihydropteridine reductase (NADH) | 6,7-Dihydropteridine + 3 H+ + NADH -> NAD+ + 5,6,7,8-tetrahydropteridine | cytosol | 1.5.1.34 | nfsB | - Closed in the default model.
DKGLCNR1: 2,5-diketo-D-gluconate reductase | 2,5-diketo-D-gluconate + H+ + NADPH -> 2-Dehydro-L-gulonate + NADP+ | cytosol | - | dkgB or dkgA | -
2DGULRGx: 2-Dehydro-L-gulonate reductase to gluconate (NADH) | 2-Dehydro-L-gulonate + H+ + NADH -> D-Gluconate + NAD+ | cytosol | - | ghrB | -
5DGLCNR: 5-dehydro-D-gluconate reductase | 5-Dehydro-D-gluconate + H+ + NADPH <-> D-Gluconate + NADP+ | cytosol | 1.1.1.69 | idnO | -
GNK: Gluconokinase | ATP + D-Gluconate -> 6-Phospho-D-gluconate + ADP + H+ | cytosol | 2.7.1.12 | idnK or gntK | -
2DGULRGy: 2-Dehydro-L-gulonate reductase to gluconate (NADPH) | 2-Dehydro-L-gulonate + H+ + NADPH -> D-Gluconate + NADP+ | cytosol | - | ghrB | -
2DGULRx: 2-dehydro-L-gulonate reductase (NADH) | 2-Dehydro-L-gulonate + H+ + NADH -> L-Idonate + NAD+ | cytosol | - | ghrB | -
IDOND: L-idonate 5-dehydrogenase | 5-Dehydro-D-gluconate + H+ + NADH <-> L-Idonate + NAD+ | cytosol | 1.1.1.264, 1.1.1.366 | idnD | -
2DGULRy: 2-dehydro-L-gulonate reductase (NADPH) | 2-Dehydro-L-gulonate + H+ + NADPH -> L-Idonate + NADP+ | cytosol | - | ghrB | -
DKGLCNR2x: 2,5-diketo-D-gluconate reductase (NADH) | 2,5-diketo-D-gluconate + H+ + NADH -> 5-Dehydro-D-gluconate + NAD+ | cytosol | - | ghrB | -
IDOND2: L-indonate 5-dehydrogenase (NADP) | 5-Dehydro-D-gluconate + H+ + NADPH -> L-Idonate + NADP+ | cytosol | 1.1.1.264 | idnD | -
DKGLCNR2y: 2,5-diketo-D-gluconate reductase (NADPH) | 2,5-diketo-D-gluconate + H+ + NADPH -> 5-Dehydro-D-gluconate + NADP+ | cytosol | 1.1.1.215 | ghrB | -
DTARTD: D(-)-tartrate dehydratase | D-tartrate -> H2O + Oxaloacetate | cytosol | 4.2.1.81 | fumB | -
DOGULNR: 2,3 dioxo-L-gulonate reductase | 2,3-Dioxo-L-gulonate + H+ + NADH -> 3-Dehydro-L-gulonate + NAD+ | cytosol | 1.1.1.130 | yiaK | -
3KGK: 3-keto-L-gulonate kinase | 3-Dehydro-L-gulonate + ATP -> 3-keto-L-gulonate-6-phosphate + ADP + H+ | cytosol | 2.7.1.53 | lyxK | -
FCI: L-fucose isomerase | L-Fucose <-> L-fuculose | cytosol | 5.3.1.3 | fucI | -
FCLK: L-fuculokinase | ATP + L-fuculose -> ADP + L-Fuculose 1-phosphate + H+ | cytosol | 2.7.1.51 | fucK | -
FFSD: Beta-fructofuranosidase | H2O + Sucrose 6-phosphate -> D-Fructose + D-Glucose 6-phosphate | cytosol | 3.2.1.26 | - | -
G2PP: Glycerol-2-phosphate phosphatase | Glycerol 2-phosphate + H2O -> Glycerol + Phosphate | cytosol | 3.1.3.19 | suhB | -
G2PPpp: Glycerol 2-phosphate phosphatase (periplasmic) | Glycerol 2-phosphate + H2O -> Glycerol + Phosphate | periplasm | 3.1.3.19 | aphA | -
FRUK: Fructose-1-phosphate kinase | ATP + D-Fructose 1-phosphate -> ADP + D-Fructose 1,6-bisphosphate + H+ | cytosol | 2.7.1.56 | fruK | -
FRULYSE: Fructoselysine 3-epimerase | Psicoselysine <-> Fructoselysine | cytosol | - | frlC | -
FRULYSK: Fructoselysine Kinase | ATP + Fructoselysine -> ADP + Fructoselysine Phosphate + H+ | cytosol | - | frlD | -
GALCTD: Galactarate dehydratase | D-Galactarate -> 5-Dehydro-4-deoxy-D-glucarate + H2O | cytosol | 4.2.1.42 | garD | -
GLCRAL: 5-dehydro-4-deoxyglucarate aldolase | 5-Dehydro-4-deoxy-D-glucarate -> 2-Hydroxy-3-oxopropanoate + Pyruvate | cytosol | 4.1.2.20 | garL | -
HPYRI: Hydroxypyruvate isomerase | Hydroxypyruvate <-> 2-Hydroxy-3-oxopropanoate | cytosol | 5.3.1.22 | hyi | -
TRSARr: Tartronate semialdehyde reductase | 2-Hydroxy-3-oxopropanoate + H+ + NADH <-> (R)-Glycerate + NAD+ | cytosol | 1.1.1.60 | glxR or garR | -
GALCTLO: L-galactonate oxidoreductase | L-Galactonate + NAD+ -> H+ + NADH + D-Tagaturonate | cytosol | 1.1.1. | yjjN | -
GUI2: Glucuronate isomerase (D-galacturonate) | D-Galacturonate <-> D-Tagaturonate | cytosol | 5.3.1.12 | uxaC | -
TAGURr: Tagaturonate reductase | D-Altronate + NAD+ <-> H+ + NADH + D-Tagaturonate | cytosol | 1.1.1.58 | uxaB | -
GALCTND: Galactonate dehydratase | D-Galactonate -> 2-Dehydro-3-deoxy-D-galactonate + H2O | cytosol | 4.2.1.140, 4.2.1.6 | dgoD | -
DDGALK: 2-dehydro-3-deoxygalactonokinase | 2-Dehydro-3-deoxy-D-galactonate + ATP -> 2-Dehydro-3-deoxy-D-galactonate 6-phosphate + ADP + H+ | cytosol | 2.7.1.58, 2.7.1.178 | dgoK | -
GALM2pp: Aldose-1-epimerase | Beta D-Galactose -> D-Galactose | periplasm | 5.1.3.3 | galM | -
GALS3: A-galactosidase (melibiose) | H2O + Melibiose -> D-Galactose + D-Glucose | cytosol | 3.2.1.22 | melA | -
GALKr: Galactokinase | ATP + D-Galactose <-> ADP + Alpha-D-Galactose 1-phosphate + H+ | cytosol | 2.7.1.6 | wcaK or galK | -
GLCRD: Glucarate dehydratase | D-Glucarate -> 5-Dehydro-4-deoxy-D-glucarate + H2O | cytosol | 4.2.1.40 | gudX or gudD | -
GUI1: Glucuronate isomerase (D-glucuronate) | D-Glucuronate <-> D-Fructuronate | cytosol | 5.3.1.12 | uxaC | -
MANAO: Mannonate oxidoreductase | D-Mannonate + NAD+ <-> D-Fructuronate + H+ + NADH | cytosol | 1.1.1.57 | uxuB | -
GLTPD: Galactitol-1-phosphate dehydrogenase | Galactitol 1-phosphate + NAD+ <-> H+ + NADH + D-Tagatose 6-phosphate | cytosol | 1.1.1.251 | gatD | -
PFK_2: Phosphofructokinase | ATP + D-Tagatose 6-phosphate -> ADP + H+ + D-Tagatose 1,6-biphosphate | cytosol | 2.7.1.11, 2.7.1.144, 2.7.1.56 | pfkA | -
HPYRRx: Hydroxypyruvate reductase (NADH) | H+ + Hydroxypyruvate + NADH -> (R)-Glycerate + NAD+ | cytosol | 1.1.1.26, 1.1.1.29, 1.1.1.81 | ghrA or ghrB | -
HPYRRy: Hydroxypyruvate reductase (NADPH) | H+ + Hydroxypyruvate + NADPH -> (R)-Glycerate + NADP+ | cytosol | 1.1.1.79, 1.1.1.81 | ghrA or ghrB | -
LYXI: Lyxose isomerase | L-Lyxose -> L-Xylulose | cytosol | 5.3.1.- | rhaA | -
XYLK2: L-xylulokinase | ATP + L-Xylulose -> ADP + H+ + L-Xylulose 5-phosphate | cytosol | 2.7.1.53 | araB or lyxK | -
LACZ: B-galactosidase | H2O + Lactose -> D-Galactose + D-Glucose | cytosol | 3.2.1.23, 3.2.1.108 | lacZ | -
LACZpp: B-galactosidase | H2O + Lactose -> D-Galactose + D-Glucose | periplasm | 3.2.1.23, 3.2.1.108 | bglX | -
MALDDH: Malate decarboxylating oxidoreductase (decarboxylating) | D-Malate + NAD+ -> CO2 + NADH + Pyruvate | cytosol | 1.1.1.83 | yeaU | -
MANPGH: 2-O-alpha-mannosyl-6-phosphate-D-glycerate hydrolase | H2O + 2(alpha-D-Mannosyl-6-phosphate)-D-glycerate -> (R)-Glycerate + D-Mannose 6-phosphate | cytosol | 3.2.1.170 | mngB | -
MN6PP: Mannose 6-phosphate phosphatase | H2O + D-Mannose 6-phosphate -> D-Mannose + Phosphate | cytosol | - | ybiV | -
HEX4: Hexokinase (D-mannose:ATP) | ATP + D-Mannose -> ADP + H+ + D-Mannose 6-phosphate | cytosol | 2.7.1.1, 2.7.1.7 | - | -
PMANM: Phosphomannomutase | D-Mannose 1-phosphate <-> D-Mannose 6-phosphate | cytosol | 5.4.2.8 | cpsG | -
MNNH: D-mannonate hydrolyase | D-Mannonate -> 2-Dehydro-3-deoxy-D-gluconate + H2O | cytosol | 4.2.1.8 | uxuA | -
OBTFL: 2-Oxobutanoate formate lyase | 2-Oxobutanoate + CoA -> Formate + Propanoyl-CoA | cytosol | 2.3.1.54 | ((pflA and pflB) and yfiD) or (pflA and pflB) or (pflA and tdcE) | -
FORCT: Formyl-CoA Transferase | Formyl-CoA(4-) + Oxalate <-> Formate + Oxalyl-CoA | cytosol | 2.8.3.16 | frc | -
OXCDC: Oxalyl-CoA decarboxylase | H+ + Oxalyl-CoA -> CO2 + Formyl-CoA(4-) | cytosol | 4.1.1.8 | oxc | -
PGLYCP: Phosphoglycolate phosphatase | 2-Phosphoglycolate + H2O -> Glycolate + Phosphate | cytosol | 3.1.3.18 | gph | -
GLYCTO2: Glycolate oxidase | Glycolate + Ubiquinone-8 -> Glyoxylate + Ubiquinol-8 | cytosol | - | glcD and glcF and glcE | -
GLYCTO3: Glycolate oxidase | Glycolate + Menaquinone 8 -> Glyoxylate + Menaquinol 8 | cytosol | - | glcD and glcF and glcE | -
GLYCTO4: Glycolate oxidase | 2-Demethylmenaquinone 8 + Glycolate -> 2-Demethylmenaquinol 8 + Glyoxylate | cytosol | - | glcD and glcF and glcE | -
PHYTSpp: Phytase (periplasm) | 6 H2O + Myo-Inositol hexakisphosphate -> Myo-Inositol + 6 Phosphate | periplasm | - | appA | -
PPM: Phosphopentomutase | Alpha-D-Ribose 1-phosphate <-> Alpha-D-Ribose 5-phosphate | cytosol | 5.4.2.7, 5.4.2.2 | yhfW or deoB | -
R5PP: Ribose 5-phosphate phosphatase | H2O + Alpha-D-Ribose 5-phosphate -> Phosphate + D-Ribose | cytosol | - | ybiV | -
PPM2: Phosphopentomutase 2 (deoxyribose) | 2-Deoxy-D-ribose 1-phosphate <-> 2-Deoxy-D-ribose 5-phosphate | cytosol | 5.4.2.7 | deoB | -
DRPA: Deoxyribose-phosphate aldolase | 2-Deoxy-D-ribose 5-phosphate -> Acetaldehyde + Glyceraldehyde 3-phosphate | cytosol | 4.1.2.4 | deoC | -
PPPNDO: Phenylpropanoate Dioxygenase | H+ + NADH + O2 + Phenylpropanoate -> Cis-3-(3-carboxyethyl)-3,5-cyclohexadiene-1,2-diol + NAD+ | cytosol | 1.14.12.19 | hcaE and hcaF and hcaC and hcaD | -
DHPPD: 2,3-dihydroxyphenylpropionate dehydrogenase | Cis-3-(3-carboxyethyl)-3,5-cyclohexadiene-1,2-diol + NAD+ -> 3-(2,3-Dihydroxyphenyl)propanoate + H+ + NADH | cytosol | 1.3.1.87 | hcaB | -
R1PK: Ribose 1-phosphokinase | ATP + Alpha-D-Ribose 1-phosphate -> ADP + H+ + D-Ribose 1,5-bisphosphate | cytosol | - | - | -
R15BPK: Ribose-1,5-bisphosphokinase | ATP + D-Ribose 1,5-bisphosphate -> ADP + 5-Phospho-alpha-D-ribose 1-diphosphate | cytosol | 2.7.4.23 | phnN | -
R5PPpp: Ribose 5-phosphate phosphatase | H2O + Alpha-D-Ribose 5-phosphate -> Phosphate + D-Ribose | periplasm | - | aphA | -
RMI: L-rhamnose isomerase | L-Rhamnose <-> L-Rhamnulose | cytosol | 5.3.1.14 | rhaA | -
RMK: Rhamnulokinase | ATP + L-Rhamnulose -> ADP + H+ + L-Rhamnulose 1-phosphate | cytosol | 2.7.1.5 | rhaB | -
TARTD: L(+)-tartrate dehydratase | L-tartrate -> H2O + Oxaloacetate | cytosol | 4.2.1.32 | ttdA and ttdB | -
TAUDO: Taurine dioxygenase | 2-Oxoglutarate + O2 + Taurine -> Aminoacetaldehyde + CO2 + H+ + Sulfite + Succinate | cytosol | 1.14.11.17 | tauD | -
TREHpp: Alpha,alpha-trehalase (periplasm) | H2O + Trehalose -> 2 D-Glucose | periplasm | 3.2.1.28 | treA | -
URIH: Uridine hydrolase | H2O + Uridine -> D-Ribose + Uracil | cytosol | 3.2.2.3 | rihB or rihA or rihC | -
XYLI1: Xylose isomerase | D-Xylose <-> D-Xylulose | cytosol | 5.3.1.5 | xylA | -
XYLK: Xylulokinase | ATP + D-Xylulose -> ADP + H+ + D-Xylulose 5-phosphate | cytosol | 2.7.1.17 | araB or xylB | -
UACGALPpp: UDP-N-acetyl-D-galactosamine pyrophosphohydrolase (periplasm) | H2O + UDP-N-acetyl-D-galactosamine -> N-Acetyl-D-galactosamine 1-phosphate + 2 H+ + UMP | periplasm | 3.6.1.45 | ushA | -
ACGAL1PPpp: N-acetyl-D-galactosamine 1-phosphatase (periplasm) | N-Acetyl-D-galactosamine 1-phosphate + H2O -> N-Acetyl-D-galactosamine + Phosphate | periplasm | 3.1.3.10 | - | -
UACGAMPpp: UDP-N-acetyl-D-glucosamine pyrophosphohydrolase (periplasm) | H2O + UDP-N-acetyl-D-glucosamine -> N-Acetyl-D-glucosamine 1-phosphate + 2 H+ + UMP | periplasm | 3.6.1.45 | ushA | -
ACGAM1PPpp: N-acetyl-D-glucosamine 1-phosphatase (periplasm) | N-Acetyl-D-glucosamine 1-phosphate + H2O -> N-Acetyl-D-glucosamine + Phosphate | periplasm | 3.1.3.10 | - | -
CLBH: Cellobiose hydrolase | Cellobiose -> 2 D-Glucose | cytosol | 3.2.1.21, 3.2.1.74 | bcgA | -
CLB6PH: Cellobiose hydrolase | Cellobiose 6 phosphate -> D-Glucose 6-phosphate + D-Glucose | cytosol | 3.2.1.86 | bcgA | -
2DGLCNRx: 2-dehydro-D-gluconate reductase (NADH) | 2-Dehydro-D-gluconate + H+ + NADH -> D-Gluconate + NAD+ | cytosol | - | ghrB | -
2DGLCNRy: 2-dehydro-D-gluconate reductase (NADPH) | 2-Dehydro-D-gluconate + H+ + NADPH -> D-Gluconate + NADP+ | cytosol | 1.1.1.215 | ghrB | -
ALDD19xr_copy2: Aldehyde dehydrogenase (phenylacetaldehyde, NAD) | H2O + NAD+ + Phenylacetaldehyde -> 2 H+ + NADH + Phenylacetic acid | cytosol | 1.2.1.5, 1.2.1.39 | feaB | -
SUCR: Sucrose hydrolyzing enzyme | H2O + Sucrose -> D-Fructose + D-Glucose | cytosol | 3.2.1.26, 3.2.1.10, 2.4.1.9, 2.4.1.10, 3.2.1.48, 3.2.1.20, 2.4.1.4 | cscA | -
SALCNH: Salicin hydrolase | H2O + Salicin -> 2-(Hydroxymethyl)phenol + D-Glucose | cytosol | 3.2.1.21 | bcgA | -
UDPGALPpp: UDPgalactose pyrophosphohydrolase | H2O + UDPgalactose -> Alpha-D-Galactose 1-phosphate + 2 H+ + UMP | periplasm | 3.6.1.45 | ushA | -
GAL1PPpp: D-galactose 1-phosphatase | Alpha-D-Galactose 1-phosphate + H2O -> D-Galactose + Phosphate | periplasm | 3.1.3.94 | agp | -
UDPGPpp: UDPglucose pyrophosphohydrolase | H2O + UDPglucose -> D-Glucose 1-phosphate + 2 H+ + UMP | periplasm | 3.6.1.8, 3.6.1.45, 3.6.1.9 | ushA | -
UGLCURPpp: UDP-D-glucuronate pyrophosphohydrolase (periplasm) | H2O + UDP-D-glucuronate -> D-Glucuronate 1-phosphate + 2 H+ + UMP | periplasm | - | ushA | -
GUR1PPpp: Glucuronate 1-phosphate phosphatase (periplasm) | D-Glucuronate 1-phosphate + H2O -> D-Glucuronate + Phosphate | periplasm | - | - | -
ARABDI: L-fucose isomerase | D Arabinose <-> D-Ribulose | cytosol | 5.3.1.3 | fucI | -
GGGABADr: Gamma-glutamyl-gamma aminobutyric acid dehydrogenase | Gamma-glutamyl-gamma-butyraldehyde + H2O + NADP+ <-> Gamma-glutamyl-gamma aminobutyric acid + 2 H+ + NADPH | cytosol | 1.2.1.- | puuC | -
GGGABAH: Gamma-glutamyl-gamma-aminobutyric acid hydrolase | Gamma-glutamyl-gamma aminobutyric acid + H2O -> 4-Aminobutanoate + L-Glutamate | cytosol | 3.5.1.94 | puuB | -
GGPTRCS: Gamma glutamyl putrescine synthase | ATP + L-Glutamate + Putrescine -> ADP + Gamma-glutamyl-putrescine + H+ + Phosphate | cytosol | 6.3.1.11 | puuA | -
GGPTRCO: Gamma glutamyl putrescine oxidase | Gamma-glutamyl-putrescine + H2O + O2 -> Gamma-glutamyl-gamma-butyraldehyde + Hydrogen peroxide + Ammonium | cytosol | - | puuD | -

Genes: idnO, kdsD, gutQ, murQ, ghrB, nanA, amyA, malS, bglA, acs, nagA, rihC, uxaA, malQ, mhpA, nanE, nanK, lyxK, frmA, feaB, puuC, aldB, rpiB, allC, araA, ulaG, hcaE, hcaF, hcaC, hcaD, rihB, rihA, paaA, dhaK, dhaL, dhaM, ptsH, ptsI, ygeX, hcaB, mhpB, chbF, nfsB, dgoK, kdgK, dkgB, dkgA, dgoA, fumB, yiaK, deoC, ybiV, fucI, fucK, ygbL, fucA, suhB, aphA, frc, gpsA, fruK, frlB, frlC, frlD, nagB, agp, garD, yjjN, dgoD, wcaK, galK, galM, melA, puuB, puuD, puuA, maa, garL, gudX, gudD, uxaC, gatD, paaC, mhpC, mhpE, hyi, ghrA, mak, rhaA, gldA, idnD, ulaD, sgbH, lacZ, bglX, glcD, glcF, glcE, aldA, fucO, glpK, mtlD, yeaU, manA, uxuB, mngB, prpD, prpB, prpC, idnK, gntK, acnB, malZ, malP, scpB, scpA, uxuA, paaG, paaH, paaI, paaJ, paaK, paaF, pflA, pflB, yfiD, tdcE, mhpD, pfkA, oxc, paaN, paaB, paaE, gph, yqaB, pgm, tdcD, appA, scpC, yhfW, deoB, cpsG, pta, srlD, phnN, araB, ulaF, sgbE, araD, rhaB, rhaD, kbaZ, kbaY, gatZ, gatY, glxR, garR, uxaB, ttdA, ttdB, tauD, treC, otsB, otsA, treF, treA, allD, ulaE, xylA, xylB, ushA, bcgA, cscA, galE, galT